Organism: Homo sapiens
Modification: ubiquitination

Substrates and sites (the sources may list a subunit or partner of the modifying enzyme):
- HNRNPF: Lys185 [SIGNOR; PMID 29706618]

Enzyme: ZFP91
Protein name: E3 ubiquitin-protein ligase ZFP91